Drug group: Erlotinib
KEGG drug group DG00711

## Class
* Antineoplastic
* DG01918  Tyrosine kinase inhibitor
* DG01917  Receptor tyrosine kinase inhibitor
* DG03162  EGFR inhibitor
* Metabolizing enzyme substrate
* DG01892  CYP1A2 substrate
* DG01633  CYP3A/CYP3A4 substrate
* DG02913  CYP3A4 substrate

## Members
* D07907  Erlotinib (INN)
* D04023  Erlotinib hydrochloride (JAN/USAN)  <JP/US>

## Comment
* ATC code: L01EB02
